Organism: Homo sapiens

Complexes listed under this subunit:
HT_SC_Cluster257: NSMCE2, [this subunit] [Compleat]
TRIM31-MAGEA1-NSE4 complex: MAGEA1, TRIM31, [this subunit] [CORUM; PMID 25590999]

Subunit: NSMCE4A